Text mining of the figure suggests these Homo sapiens genes: SEMA6A, PRKAA1, PRKAA2, PRKAB1, PRKAB2, PRKAG1, PRKAG2, PRKAG3, FGFR1, PPARGC1A, TNNI3, LDHA, LDHB, LDHC, SIRT1, TP53, TP63, TP73, GPX4

Caption: Molecular mechanisms and protective effects of oxycodone via AMPK pathway in myocardial I/R injury
Paper: Protective Role of Oxycodone in Myocardial Oxidative Stress and Mitochondrial Dysfunction Induced by Ischemia‐Reperfusion. Yongzheng Jiang, et al. J Biochem Mol Toxicol. 2025 Jan 26;39(2). PMC11837462, F8
Pathway figure: Protective Role of Oxycodone in Myocardial Oxidative Stress and Mitochondrial Dysfunction Induced by Ischemia‐Reperfusion
